Relations of Homo sapiens TBXA2R in Comparative Toxicogenomics Database, through Pathway Commons
Pathway Commons computed the links between genes from records about chemicals. Many just mean that two genes share a chemical or a treatment in the cited papers.

TBXA2R has its expression controlled by ESR2 [PMID 19059307]; PPARG [PMID 16499875]; TGFB1 [PMID 30165855].
TBXA2R has its state changed by APP [PMID 18158556, 22610977]; IL1B [PMID 11530235, 16529823, 18158556, 19751497]; PTGS2 [PMID 8621535, 18158556].
TBXA2R is affected by 15-deoxy-delta(12,14)-prostaglandin J2 [PMID 16499875]; 17beta-estradiol [PMID 30165855]; 8-epi-prostaglandin F2alpha; Arsenic [PMID 25304211]; FR900359 [PMID 37730182]; N-methyl-4-phenylpyridinium [PMID 24810058]; Nor-9-carboxy-delta9-THC [PMID 30521419]; Resveratrol [PMID 23557933]; Rosiglitazone [PMID 16499875]; S-(1,2-dichlorovinyl)-L-cysteine [PMID 35811015]; T-2 toxin [PMID 34581912]; aldehyde [PMID 25014914]; aristolochic acid A [PMID 33212167]; asbestos [PMID 22398240]; benzo[a]pyrene [PMID 27901495]; bisphenol A [PMID 31601247]; butanal [PMID 26079696]; cinnamaldehyde; diallyl trisulfide [PMID 34995734]; doxorubicin [PMID 29803840]; endocannabinoid [PMID 30102254]; entinostat [PMID 27188386]; fulvestrant [PMID 31601247]; lead(0) [PMID 19921347]; lipopolysaccharide [PMID 35811015].
TBXA2R is affected by pentanal [PMID 26079696]; propanal [PMID 26079696]; raloxifene hydrochloride [PMID 19059307]; silver molecular entity [PMID 29703973]; sodium arsenite [PMID 29301061]; sulforaphane [PMID 31838189]; tamoxifen [PMID 19059307]; troglitazone [PMID 16499875]; valproic acid [PMID 23179753, 25979313, 28001369, 29154799]; zinc sulfate [PMID 12756304].